Pathway figure: Influence of hepatocyte culture conditions on signaling and phenotype
Paper: Recent advances in 2D and 3D in vitro systems using primary hepatocytes, alternative hepatocyte sources and non-parenchymal liver cells and their use in investigating mechanisms of hepatotoxicity, cell signaling and ADME. Patricio Godoy, et al. Arch Toxicol. 2013;87(8):1315-1530. PMC3753504, F28
Text mining of the figure suggests these Homo sapiens genes: SRC, SMAD2, SMAD3

Caption: Influence of hepatocyte culture conditions on signaling and phenotype. When hepatocytes are isolated from the organ and cultured on stiff and dry collagen (“collagen monolayers”), at least two signaling pathways (ERK and Akt) are activated. The activation process involves focal adhesion kinase (FAK) and src although the exact mechanisms initiating this process are still unknown. Signaling via the Ras/Raf/ERK pathway (“MAP kinase”) causes dedifferentiation and epithelial to mesenchymal transition (EMT). Activation of the PI3K/Akt pathway causes resistance to apoptosis. Both pathways are strongly activated in collagen monolayers but much less in collagen sandwich cultures (Godoy et al. )
